Reaction: cholest-1,4-dien-3-one (MNXM16678) + a reduced two electron carrier (MNXM36) = Acceptor (MNXM8975) + cholest-4-en-3-one (MNXM973)
Not balanced or not checked.
Compounds:
- cholest-1,4-dien-3-one (MNXM16678; chebi:157654), C27H42O, charge 0, SMILES CC(C)CCC[C@@H](C)[C@H]1CC[C@H]2[C@@H]3CCC4=CC(=O)C=C[C@]4(C)[C@H]3CC[C@]12C
- a reduced two electron carrier (MNXM36; metacycM:Donor-H2), H4*, charge 0, SMILES [H][*]([H])([H])[H]
- Acceptor (MNXM8975; keggC:C00028)
- cholest-4-en-3-one (MNXM973; chebi:16175), C27H44O, charge 0, SMILES CC(C)CCC[C@@H](C)[C@H]1CC[C@H]2[C@@H]3CCC4=CC(=O)CC[C@]4(C)[C@H]3CC[C@]12C

The same reaction in each source database:
- MetaCyc: cholest-4-en-3-one + an oxidized electron carrier => cholesta-1,4-dien-3-one + a reduced two electron carrier
- ModelSEED: Cholestenone + Acceptor = cholest-dien-3-one + Donor-H2

Names: RXN-12690.c; 3-oxosteroid 1-dehydrogenase
EC numbers: 1.3.99.4 (3-oxosteroid 1-dehydrogenase)
Source identifiers: MetaCyc RXN-12690, ModelSEED rxn23107
MetaNetX MNXR117696
